PLC beta mediated events

Organism: Homo sapiens
Source: Reactome R-HSA-112043

Parent pathway: G-protein mediated events
Sub-pathways:
- Ca-dependent events

The phospholipase C (PLC) family of enzymes is both diverse and complex. The isoforms beta, gamma and delta (each have subtypes) make up the members of this family. PLC hydrolyzes phosphatidylinositol bisphosphate (PIP2) into two second messengers, inositol 1,4,5-trisphosphate (IP3) and diacylglycerol (DAG). IP3 mobilizes intracellular calcium stores while DAG activates protein kinase C isoforms which are involved in regulatory functions.
PMID: 9218123, 16183910, 1335363

Steps in order:

1. Activation of PLC beta-1/4
The active form of G protein alpha subunit q (Gq-alpha) was found to activate phospholipase C beta-1 (PLC-beta1), in investigations using bovine membranes. Subsequently, all 4 human isoforms have been shown to be activated by Gq, though activation of PLCbeta-4 is limited. In recombinant assays, several activated rat G alpha q family members were found to stimulate human PLC-beta isoforms with the same rank order of decreasing potency. PLC-beta1 stimulation was slightly more than for PLC-beta3; PLC-beta3 stimulation was 10-fold greater than for beta-2. PLC-beta2 is expressed specifically in hematopoietic cells. PLC-beta acts directly on Gq to accelerate hydrolysis of bound GTP, thus PLC-betas are GTPase activating proteins (GAPs). The crystal structure of the C-terminal region from Turkey PLC-beta, revealed a novel fold composed almost entirely of three long helices forming a coiled-coil that dimerizes along its long axis in an antiparallel orientation. The extent of the dimer interface and gel exclusion chromatography data suggest that PLC-betas are functionally dimeric.
PLC-beta [cytosol] + G protein alpha:GTP complex [plasma membrane] => Activated PLC beta 1/4 [plasma membrane]
Where:
  PLC-beta = any of PLCB1, PLCB2, PLCB3, PLCB4
  G protein alpha:GTP complex = complex of GTP, G-protein alpha (q/11/14/15)
  G-protein alpha (q/11/14/15) = any of GNA11, GNA14, GNA15, GNAQ
  Activated PLC beta 1/4 = complex of PLC-beta, G protein alpha:GTP complex
PMID: 15705797, 16182515, 11753430
Leads to: step 2, step 5

2. PIP2 hydrolysis
The phospholipase C (PLC) family of enzymes is both diverse and complex. The isoforms beta, gamma and delta (each have subtypes) make up the members of this family. One type, PLC-beta1, hydrolyzes phosphatidylinositol bisphosphate (PIP2) into two second messengers, inositol 1,4,5-trisphosphate (IP3) and diacylglycerol (DAG). IP3 mobilizes intracellular calcium stores while DAG activates protein kinase C isoforms which are involved in regulatory functions.
PIP2 [plasma membrane] + H2O [cytosol] => DAGs [plasma membrane] + IP3 [cytosol]
Catalysed by: Activated PLC beta 1/4 [plasma membrane], phosphatidylinositol-4,5-bisphosphate phospholipase C activity (EC 3.1.4.11)
Where:
  PIP2 = 1-phosphatidyl-1D-myo-inositol 4,5-bisphosphate(5-)
  DAGs = diglyceride
  IP3 = 1D-myo-inositol 1,4,5-trisphosphate(6-)
PMID: 11118617
Leads to: step 3

3. IP3 binds to the IP3 receptor, opening the endoplasmic reticulum Ca2+ channel
The IP3 receptor (IP3R) is an IP3-gated calcium channel. It is a large, homotetrameric protein, similar to other calcium channel proteins such as ryanodine. The four subunits form a 'four-leafed clover' structure arranged around the central calcium channel. Binding of ligands such as IP3 results in conformational changes in the receptor's structure that leads to channel opening.
4 IP3 [cytosol] + ITPR tetramers [endoplasmic reticulum membrane] => ITPR:I(1,4,5)P3 tetramer [endoplasmic reticulum membrane]
Catalysed by: ITPR tetramers [endoplasmic reticulum membrane], ligand-gated calcium channel activity
Where:
  ITPR tetramers = any of ITPR1 tetramer, ITPR2 tetramer, ITPR3 tetramer
  ITPR1 tetramer = complex of 4 ITPR1
  ITPR2 tetramer = complex of 4 ITPR2
  ITPR3 tetramer = complex of 4 ITPR3
  ITPR:I(1,4,5)P3 tetramer = complex of 4 IP3, ITPR tetramers
Follows, from another pathway: PLC gamma 2-mediated PIP2 hydrolysis (in GPVI-mediated activation cascade); PLC-gamma1 hydrolyses PIP2 (in FCGR3A-mediated IL10 synthesis); BLNK (SLP-65) Signalosome hydrolyzes phosphatidyinositol bisphosphate forming diacylglycerol and inositol-1,4,5-trisphosphate (in Antigen activates B Cell Receptor (BCR) leading to generation of second messengers); Active PLCG1 hydrolyses PIP2 (in Role of phospholipids in phagocytosis); PI(4,5)P2 is hydrolysed to I(1,4,5)P3 and DAG by cytosolic PLC[2] at the plasma membrane (in Synthesis of IP3 and IP4 in the cytosol); PI(4,5)P2 is hydrolysed to I(1,4,5)P3 and DAG by tethered PLC[1] at the plasma membrane (in Synthesis of IP3 and IP4 in the cytosol); PL(C)D4:3xCa2+ hydrolse PI(4,5)P2 to I(1,4,5)P3 and DAG at the ER membrane (in Synthesis of IP3 and IP4 in the cytosol); I(1,3,4,5)P4 is dephosphorylated to I(1,4,5)P3 by PTEN in the cytosol (in Synthesis of IP3 and IP4 in the cytosol); I(1,4,5)P3 transports from the ER lumen to the cytosol (in IPs transport between ER lumen and cytosol); Activated Phospholipase C beta-1 hydrolyzes 1-Phosphatidyl-D-myo-inositol 4,5-bisphosphate (in Acetylcholine regulates insulin secretion); PLC beta-mediated PIP2 hydrolysis (in G beta:gamma signalling through PLC beta)
Leads to: step 4
Leads on, in another pathway, to: Decreasing cGMP concentration promotes intracellular Ca2+ release in response to WNT (in Ca2+ pathway)

4. IP3R:I(1,4,5)P3 tetramer transports Ca2+ from ER lumen to cytosol
IP3 promotes the release of intracellular calcium.
Ca2+ [endoplasmic reticulum lumen] => Ca2+ [cytosol]
Catalysed by: ITPR:I(1,4,5)P3 tetramer [endoplasmic reticulum membrane], ligand-gated calcium channel activity (active unit: ITPR tetramers)
Positive regulators: IP3 [cytosol]
Negative regulators: AHCYL1:NAD+:ITPR1:I(1,4,5)P3 tetramer [endoplasmic reticulum membrane] (active unit: AHCYL1:NAD+)
Where:
  AHCYL1:NAD+:ITPR1:I(1,4,5)P3 tetramer = complex of ITPR:I(1,4,5)P3 tetramer, AHCYL1:NAD+
  AHCYL1:NAD+ = complex of AHCYL1, NAD
Follows, from another pathway: Active PLCG1 hydrolyses PIP2 (in Role of phospholipids in phagocytosis)
Leads to: Ca-dependent events
Leads on, in another pathway, to: Exocytosis of Insulin (in Regulation of insulin secretion); Protein Kinase C beta (PKC-beta, PRKCB) is activated (in Activation of NF-kappaB in B cells); DAG and Ca+2 bind to PKC and tether it to membrane (in VEGFR2 mediated cell proliferation); STIM1 oligomerizes (in Antigen activates B Cell Receptor (BCR) leading to generation of second messengers); Calcium binds calmodulin (in Inactivation, recovery and regulation of the phototransduction cascade)

5. Inactivation of PLC beta
PLC-beta1 is a GTPase-activating protein (GAP) for Gq-alpha, exchanging GTP for GDP and releasing the alpha subunit to cycle back to the membrane and reassociate with the beta-gamma subunits. Between itself and the receptor, they regulate the amplitude of the PLC signal and the rates of signal initiation and termination.
H2O [cytosol] + Activated PLC beta 1/4 [plasma membrane] => G-protein alpha:GDP [plasma membrane] + PLC-beta [cytosol] + Pi [cytosol]
Where:
  G-protein alpha:GDP = complex of G-protein alpha (q/11/14/15), GDP
PMID: 1322796

Genes (sub-pathways included) (49): ADCY1, ADCY2, ADCY3, ADCY4, ADCY5, ADCY6, ADCY7, ADCY8, ADCY9, AHCYL1, CALM1, CAMK2A, CAMK2B, CAMK2D, CAMK2G, CAMK4, CAMKK1, CAMKK2, CREB1, GNA11, GNA14, GNA15, GNAQ, GRK2, ITPR1, ITPR2, ITPR3, KPNA2, MAPK1, NBEA, PDE1A, PDE1B, PDE1C, PLA2G4A, PLCB1, PLCB2, PLCB3, PLCB4, PRKACA, PRKACB, PRKACG, PRKAR1A, PRKAR1B, PRKAR2A, PRKAR2B, PRKCA, PRKCD, PRKCG, PRKX